Kinetic measurements of one enzymatic reaction
Bacillus subtilis: cytochrome-c oxidase (EC 1.9.3.1).
  - forward direction; rate law Michaelis-Menten; pH 7, 22 °C; Km(Ferrocytochrome c) 4.5e-06 M, kcat 2.083 to 2.583 s^-1
  - forward direction; rate law Michaelis-Menten; pH 7, 22 °C; concentration(KCl) 0.1 M, Km(Ferrocytochrome c) 1.5e-05 M, kcat 2.083 to 2.583 s^-1
  - forward direction; rate law Michaelis-Menten; pH 7, 22 °C; Km(Ferrocytochrome c) 5.5e-06 M, kcat 2.05 s^-1
  - forward direction; rate law Michaelis-Menten; pH 7, 22 °C; concentration(KCl) 0.05 M, Km(Ferrocytochrome c) 1.6e-05 M, kcat 0.95 s^-1
  - forward direction; rate law Michaelis-Menten; pH 7, 22 °C; Km(Ferrocytochrome c) 5.4e-06 M, kcat 13.33 to 16 s^-1, concentration(KCl) 0.1 M
Bacillus subtilis: cytochrome-c oxidase (EC 1.9.3.1), ctaD (P24010), ctaC (P24011), ctaE (P24012), ctaF (P24013). Source: Kinetic characterization of cytochrome c oxidase from Bacillus subtilis (PMID 3038545).
  - forward direction; rate law Michaelis-Menten; pH 7, 22 °C; kcat 13.33 to 16 s^-1, Km(Ferrocytochrome c) 2.1e-06 M
Bos taurus: cytochrome-c oxidase (EC 1.9.3.1).
  - forward direction; rate law Hill Cooperativity; pH 7.4, 25 °C; Km(Ferrocytochrome c) 1.24e-05 M, concentration(ATP) 0.005 M, concentration(unknown compound) 1.5e-07 to 3e-07 M, kcat 33.4 s^-1, concentration(Ferrocytochrome c) 0 to 4e-05 M, Hill coefficient(Ferrocytochrome c) 2.4
  - forward direction; rate law Hill Cooperativity; pH 7.4, 25 °C; concentration(ADP) 0.005 M, concentration(Ferrocytochrome c) 0 to 4e-05 M, concentration(unknown compound) 1.5e-07 to 3e-07 M, Km(Ferrocytochrome c) 9.5e-06 M, Hill coefficient(Ferrocytochrome c) 1.7, kcat 55 s^-1
  - forward direction; rate law Hill Cooperativity; pH 7.4, 25 °C; concentration(AMP) 0.005 M, concentration(Ferrocytochrome c) 0 to 4e-05 M, Km(Ferrocytochrome c) 1.09e-05 M, concentration(unknown compound) 1.5e-07 to 3e-07 M, Hill coefficient(Ferrocytochrome c) 2, kcat 46 s^-1
  - forward direction; rate law Hill Cooperativity; pH 7.4, 25 °C; concentration(unknown compound) 1.5e-07 to 3e-07 M, Km(Ferrocytochrome c) 1.05e-05 M, concentration(Ferrocytochrome c) 0 to 4e-05 M, Hill coefficient(Ferrocytochrome c) 1.9, kcat 38.1 s^-1
  - forward direction; rate law Hill Cooperativity; pH 7.4, 25 °C; concentration(unknown compound) 1.5e-07 to 3e-07 M, concentration(ATP) 0.005 M, Hill coefficient(Ferrocytochrome c) 4, concentration(Ferrocytochrome c) 0 to 4e-05 M, concentration(Theophylline) 0.0001 M, Km(Ferrocytochrome c) 2.37e-05 M, kcat 25 s^-1
Bos taurus: cytochrome-c oxidase (EC 1.9.3.1). Source: Formamide probes a role for water in the catalytic cycle of cytochrome c oxidase (PMID 17184725).
  - forward direction; tissue heart; rate law Michaelis-Menten; pH 7; Vmax 1.48e-06 M s^-1, concentration(unknown compound) 3e-06 M, Km(Ferrocytochrome c) 1.81e-05 M, kcat 296 s^-1
  - forward direction; tissue heart; inhibited by Formamide; rate law Noncompetitive inhibition; pH 7; kcat 12.4 s^-1, Km(Ferrocytochrome c) 1.48e-05 M, concentration(unknown compound) 3e-06 M, Vmax 6.2e-08 M s^-1, concentration(Formamide) 0.05 M
Bos taurus: cytochrome-c oxidase (EC 1.9.3.1), MT-CO1 (P00396). Source: cAMP-dependent tyrosine phosphorylation of subunit I inhibits cytochrome c oxidase activity (PMID 15557277).
  - forward direction; tissue liver; inhibited by Theophylline; rate law Hill Cooperativity; pH 7.4, 25 °C; concentration(unknown compound) 1.5e-07 to 3e-07 M, concentration(Theophylline) 0.0001 M, Hill coefficient(Ferrocytochrome c) 3.1, concentration(Ferrocytochrome c) 0 to 4e-05 M, Km(Ferrocytochrome c) 2.25e-05 M, kcat 25.8 s^-1
  - forward direction; tissue liver; activated by ADP; inhibited by Theophylline; rate law Hill Cooperativity; pH 7.4, 25 °C; Km(Ferrocytochrome c) 1.88e-05 M, concentration(Theophylline) 0.0001 M, concentration(Ferrocytochrome c) 0 to 4e-05 M, Hill coefficient(Ferrocytochrome c) 3.1, concentration(ADP) 0.005 M, kcat 39.6 s^-1, concentration(unknown compound) 1.5e-07 to 3e-07 M
  - forward direction; tissue liver; activated by AMP; inhibited by Theophylline; rate law Hill Cooperativity; pH 7.4, 25 °C; kcat 32.7 s^-1, concentration(AMP) 0.005 M, concentration(Ferrocytochrome c) 0 to 4e-05 M, Hill coefficient(Ferrocytochrome c) 3.4, concentration(Theophylline) 0.0001 M, Km(Ferrocytochrome c) 2.3e-05 M, concentration(unknown compound) 1.5e-07 to 3e-07 M

Reaction: O2 + 4 Ferrocytochrome c <-> 2 H2O + 4 Ferricytochrome c (SABIO-RK)